(3,4-dihydroxyphenylamino)-2-imidazoline
Rattus norvegicus, Comparative Toxicogenomics Database, MeSH C011775

Interactions in context:
- (3,4-dihydroxyphenylamino)-2-imidazoline inhibits the reaction [Streptozocin results in increased expression of ATP6AP2 mRNA] (PMID 18192338)
- (3,4-dihydroxyphenylamino)-2-imidazoline inhibits the reaction [Streptozocin results in increased expression of ATP6AP2 protein] (PMID 18192338)
